Integrins in angiogenesis
Source: NCI Pathway Interaction Database, through Pathway Commons. Organism: Homo sapiens.
Genes (65): ADGRA2, AKT1, ANGPTL3, BCAR1, CBL, CDKN1B, COL11A1, COL11A2, COL1A1, COL1A2, COL2A1, COL3A1, COL4A1, COL4A2, COL4A3, COL4A4, COL4A5, COL4A6, COL5A1, COL5A2, COL6A1, COL6A2, COL6A3, COL6A5, COL6A6, COL7A1, CSF1, CSF1R, EDIL3, F11R, FGF2, FN1, HSP90AA1, IGF1, IGF1R, ILK, IRS1, ITGAV, ITGB3, KDR, MAPK1, MAPK3, MFGE8, PI4KA, PI4KB, PIK3C2A, PIK3CA, PIK3R1, PTK2, PTK2B, PTPN11, PXN, RAC1, RHOA, ROCK1, RPS6KB1, SDC1, SPP1, SRC, TGFBR2, TLN1, VAV3, VCL, VEGFA, VTN
Small molecules (3): Ca ++; GTP; sphingosine 1-phosphate
Pathway Commons derived these pairs by rule from the database's reactions. Any PMIDs belong to those reactions, and may not test the pair.

Binary relations derived from the pathway's reactions:
Ca ++ affects MAPK1, MAPK3 [PMID 1330321, 7898932, 7992057, 8223433, 8226933, 8248196 and 72 more].
GTP affects MAPK1, MAPK3 [PMID 1330321, 7898932, 7992057, 8223433, 8226933, 8248196 and 68 more]; PIK3CA [PMID 1375946, 1381348, 1655887, 1718989, 7499247, 7509794 and 56 more]; PIK3R1 [PMID 1375946, 1381348, 1655887, 1718989, 7499247, 7509794 and 62 more].
sphingosine 1-phosphate affects MAPK1, MAPK3 [PMID 1330321, 7898932, 7992057, 8223433, 8226933, 8248196 and 71 more].
Each of CBL, CSF1R changes the state of VAV3 [PMID 1374684, 1381348, 2466336, 2833705, 7543144, 7624799 and 127 more].
Each of COL11A1, COL11A2, COL1A1, COL1A2, COL2A1, COL3A1, COL4A1, COL4A2, COL4A4, COL4A5, COL4A6, COL5A1, COL5A2, COL6A1, COL6A2, COL6A3, COL6A5, COL6A6, COL7A1 changes the state of ITGAV [PMID 11684710].
COL4A3 changes the state of ITGAV [PMID 11684710]; PTK2 [PMID 12682293].
CSF1 changes the state of CBL, ITGAV, ITGB3 [PMID 16600665]; CSF1R [PMID 8981370, 9261328, 16600665, 20489731].
Each of F11R, RAC1, RPS6KB1 changes the state of PIK3CA, PIK3R1 [PMID 1375946, 1381348, 1718989, 7499247, 7513258, 8383963 and 27 more].
FGF2 changes the state of F11R, ITGAV, ITGB3 [PMID 12750158, 16418218]; MAPK1, MAPK3 [PMID 1330321, 7898932, 7992057, 8223433, 8226933, 8248196 and 68 more].
FN1 changes the state of IGF1, IGF1R [PMID 16195423].
IGF1 changes the state of MAPK1 [PMID 1330321, 7898932, 7992057, 8223433, 8226933, 8248196 and 71 more]; MAPK3 [PMID 1330321, 7898932, 7992057, 8223433, 8226933, 8248196 and 72 more]; PIK3CA [PMID 1375946, 1381348, 1718989, 7499247, 7513258, 8383963 and 27 more]; PIK3R1 [PMID 1375946, 1381348, 1718989, 7499247, 7513258, 8383963 and 30 more]; RPS6KB1 [PMID 16195423].
IGF1R changes the state of MAPK1, MAPK3 [PMID 1330321, 7898932, 7992057, 8223433, 8226933, 8248196 and 69 more]; PIK3CA, PIK3R1 [PMID 1375946, 1381348, 1718989, 7499247, 7513258, 8383963 and 27 more].
ILK changes the state of AKT1 [PMID 8978681, 9228007, 9445477, 9690513, 9722592, 9736715 and 1254 more].
IRS1 changes the state of PIK3CA, PIK3R1 [PMID 1375946, 1381348, 1718989, 7499247, 7499365, 7513258 and 36 more].
ITGAV changes the state of CDKN1B [PMID 11313365, 12642872]; IGF1, IGF1R [PMID 16195423]; ILK [PMID 12642872]; PI4KA [PMID 11551924]; PIK3C2A [PMID 12237112]; PIK3CA, PIK3R1 [PMID 1375946, 1381348, 1718989, 7499247, 7513258, 8383963 and 27 more].
ITGB3 changes the state of CDKN1B [PMID 11313365, 12642872]; IGF1, IGF1R [PMID 16195423]; ILK [PMID 12642872]; MAPK1, MAPK3 [PMID 1330321, 3287375, 7898932, 7992057, 8223433, 8226933 and 100 more]; PI4KA [PMID 11551924]; PIK3C2A [PMID 12237112]; PIK3CA, PIK3R1 [PMID 1375946, 1381348, 1718989, 7499247, 7513258, 8383963 and 27 more]; PTK2 [PMID 7510708, 7527052, 8634433, 9182576, 10196194, 10807867 and 10 more].
KDR changes the state of PTK2 [PMID 7529876, 9182576, 10640419, 11054866, 11696015, 12391143 and 6 more].
PIK3CA changes the state of AKT1 [PMID 1374684, 1381348, 1652056, 2466336, 2833705, 7543144 and 701 more]; PTK2 [PMID 7510708, 7527052, 8634433, 9388267, 9706149, 9755104 and 10 more].
PIK3R1 changes the state of AKT1 [PMID 1372019, 1374684, 1381348, 1652056, 2466336, 2833705 and 1447 more]; PTK2 [PMID 7510708, 7527052, 8634433, 10196194, 10807867, 16124896 and 7 more].
RHOA changes the state of MAPK1, MAPK3 [PMID 1330321, 7898932, 7992057, 8223433, 8226933, 8248196 and 70 more]; PIK3CA [PMID 1375946, 1381348, 1655887, 1718989, 7499247, 7509794 and 34 more]; PIK3R1 [PMID 1375946, 1381348, 1655887, 1718989, 7499247, 7509794 and 40 more]; PTK2 [PMID 9182576, 10208419, 12087088, 15657578, 16153436, 16470222 and 1 more].
SRC changes the state of PTK2 [PMID 7529876, 7597091, 8051157, 8824286, 9388267, 9706149 and 352 more].
VAV3 changes the state of RAC1 [PMID 7479768, 7627555, 7721814, 7753201, 7980444, 8276860 and 223 more].
VEGFA changes the state of PTK2 [PMID 7529876, 9182576, 10640419, 11054866, 11181820, 11329530 and 73 more].
VTN changes the state of CDKN1B [PMID 11313365, 12642872]; F11R [PMID 12750158, 16418218]; HSP90AA1, KDR, ROCK1, VEGFA [PMID 10022831, 15247219, 16760434]; ILK [PMID 12642872]; ITGAV, ITGB3 [PMID 10022831, 12750158, 15247219, 16418218, 16760434]; PI4KA, PTK2B [PMID 11551924]; PIK3C2A [PMID 12237112]; RHOA [PMID 9029085, 9600933, 10022831, 10779358, 11443056, 11777936 and 14 more].
Each of BCAR1, CBL, CSF1R controls phosphorylation of VAV3 [PMID 15711558].
CSF1 controls phosphorylation of BCAR1, CBL, CSF1R [PMID 16600665].
EDIL3 controls phosphorylation of PTK2 [PMID 7510708, 7527052, 8634433, 10196194, 10807867].
F11R controls phosphorylation of MAPK1, MAPK3 [PMID 1330321, 7898932, 7992057, 8223433, 8226933, 8248196 and 68 more]; PTK2 [PMID 16418218].
Each of FGF2, SDC1 controls phosphorylation of MAPK1, MAPK3 [PMID 1330321, 7898932, 7992057, 8223433, 8226933, 8248196 and 68 more].
FN1 controls phosphorylation of IRS1 [PMID 16195423].
HSP90AA1 controls phosphorylation of PTK2 [PMID 9182576, 16760434].
Each of IGF1, IGF1R, IRS1 controls phosphorylation of MAPK1, MAPK3 [PMID 1330321, 7898932, 7992057, 8223433, 8226933, 8248196 and 68 more]; RPS6KB1 [PMID 16195423].
ILK controls phosphorylation of AKT1 [PMID 8978681, 9228007, 9445477, 9690513, 9722592, 9736715 and 1253 more].
ITGAV controls phosphorylation of IRS1 [PMID 16195423]; MAPK1, MAPK3 [PMID 1330321, 7898932, 7992057, 8223433, 8226933, 8248196 and 68 more]; PI4KB [PMID 11551924]; PTK2B [PMID 9727056, 9988732, 14624447, 16760434]; PTK2 [PMID 7510708, 7527052, 8634433, 9182576, 10196194, 10807867 and 4 more]; VAV3 [PMID 15711558].
ITGB3 controls phosphorylation of IRS1 [PMID 16195423]; MAPK1, MAPK3 [PMID 1330321, 7898932, 7992057, 8223433, 8226933, 8248196 and 68 more]; PI4KB [PMID 11551924]; PTK2B [PMID 16760434]; PTK2 [PMID 7510708, 7527052, 8634433, 9182576, 10196194, 10807867 and 4 more]; VAV3 [PMID 15711558].
Each of KDR, VEGFA controls phosphorylation of PTK2B [PMID 16760434]; PTK2 [PMID 9182576, 15247219, 16760434].
PIK3CA controls phosphorylation of AKT1 [PMID 8524413, 8617294, 8978681, 9065430, 9108028, 9109420 and 540 more]; PTK2 [PMID 7510708, 7527052, 8634433, 10196194, 10807867].
PIK3R1 controls phosphorylation of AKT1 [PMID 8524413, 8617294, 8978681, 9065430, 9108028, 9109420 and 1285 more]; PTK2 [PMID 7510708, 7527052, 8634433, 10196194, 10807867].
PTK2B controls phosphorylation of PTK2 [PMID 9182576, 11027591, 12387730, 12871985, 12960434, 15247219 and 18 more].
RHOA controls phosphorylation of MAPK1, MAPK3 [PMID 1330321, 7898932, 7992057, 8223433, 8226933, 8248196 and 68 more]; PTK2 [PMID 9182576, 10208419, 12087088, 15657578, 16153436, 16760434].
ROCK1 controls phosphorylation of PTK2 [PMID 9182576, 10744763, 15247219, 16760434, 17096371, 20519501].
SRC controls phosphorylation of PTK2 [PMID 7529876, 7597091, 8051157, 8824286, 9748249, 10446041 and 336 more].
VTN controls phosphorylation of PI4KB [PMID 11551924].
Found in complexes with one another: HSP90AA1, ITGAV, ITGB3, KDR, RHOA, ROCK1, VEGFA [PMID 2478219, 7532190, 7691831, 8798654, 9256478, 10037797 and 18 more].
Found in complexes with one another: BCAR1, CBL, CSF1R, ITGAV, ITGB3 [PMID 11071869].
Found in complexes with one another: ADGRA2, ITGAV, ITGB3.
Found in complexes with one another: ANGPTL3, ITGAV, ITGB3.
Found in complexes with one another: COL4A3, ITGAV, ITGB3 [PMID 12682293].
Found in complexes with one another: EDIL3, ITGAV, ITGB3.
Found in complexes with one another: F11R, ITGAV, ITGB3 [PMID 11171323, 12750158].
Found in complexes with one another: ITGAV, ITGB3, MFGE8.
Found in complexes with one another: ITGAV, ITGB3, PTK2B [PMID 11683411].
Found in complexes with one another: ITGAV, ITGB3, SDC1.
Found in complexes with one another: ITGAV, ITGB3, SPP1 [PMID 7532190, 9256478, 16005200].
Found in complexes with one another: ITGAV, ITGB3, TGFBR2.
Found in complexes with one another: ITGAV, ITGB3, TLN1 [PMID 8663236].
Found in complexes with one another: KDR, SRC, VEGFA.
Found in complexes with one another: COL6A1, COL6A2, COL6A3 [PMID 1916105, 14681455, 17876790].
Found in complexes with one another: COL6A1, COL6A2, COL6A5.
Found in complexes with one another: COL6A1, COL6A2, COL6A6.
Found in complexes with one another: PI4KA, PI4KB, PTK2B.
Found in complexes with one another: IGF1, IGF1R, IRS1, PTPN11 [PMID 16621671].
Found in complexes with one another: COL11A1, COL11A2, COL2A1 [PMID 1916105, 14681455, 17876790].
Found in complexes with one another: PTK2, PXN [PMID 11113628, 11278329, 16849556, 24639526].
Found in complexes with one another: PTK2, VCL [PMID 11113628, 29069646].
Found in complexes with one another: COL1A1, COL1A2 [PMID 1916105, 14681455, 17876790].
Found in complexes with one another: COL5A1, COL5A2 [PMID 1916105, 14681455, 17876790, 37158802].
Found in complexes with one another: PIK3CA, PIK3R1 [PMID 10372961, 10508235, 11114738, 13678960, 14681455, 15689573 and 7 more].